Modulations and oncogenic effects of ABCG2 overexpression in the side population (SP) of cancer stem cells (CSCs)
ABCG2-autophagy regulatory axis in cancer stem cells: implication in cancer metastasis, recurrence and chemotherapy resistance. Hamidreza Zalpoor, et al. Cell Commun Signal. 2026;24(NA). PMC13235180, F1

Modulations and oncogenic effects of ABCG2 overexpression in the side population (SP) of cancer stem cells (CSCs). ABCG2 is highly expressed in the side population (SP) of cancer stem cells (CSCs) and regulated by tumor stage, drug exposure, tumor microenvironment, and key signaling pathways including Nrf2, SHH, Notch, and YAP1 of the HIPPO pathway. Its overexpression promotes CSC proliferation and enhances drug efflux, contributing to tumor progression and chemoresistance. These mechanisms position ABCG2 as a critical marker and potential therapeutic target in combating CSC-driven malignancies and improving cancer treatment outcomes. The figure was created with https://www.biorender.com

Automatic matches of the figure's words to Homo sapiens gene names (unchecked): SHH, YAP1, ABCG2
